Organism: Saccharomyces cerevisiae S288C
Source: CYC2008 curated catalogue

Subunits:
DBF2
MOB1

Method: Two-hybrid,Affinity Capture-Western,Reconstituted Complex
References: PMID 9528782

Complex: Mob1p/Dbf2p complex